Oncogene-induced genomic instability
Mechanisms of Oncogene-Induced Replication Stress: Jigsaw Falling into Place. Panagiotis Kotsantis, et al. Cancer Discov. ;8(5):537-555. PMC5935233, F3

Oncogene-induced genomic instability. A, germline mutations in DNA repair genes lead to GIN. Activated oncogenes elicit genomic instability by causing defects in DNA repair, telomere erosion or replication stress; see text for details. B, activated oncogenes induce a multifaceted set of intertwined activities that deregulate fork progression leading to under-replicated DNA and genomic instability. In particular, through deregulation of the Rb/E2F pathway licensing factors are increased which instigates origin re-firing that decreases fork speed in response to head-to-tail fork collisions. Deregulation of CDK activity can decrease or increase origin firing. In the first case, fork speed is initially increased, but the cell ends up with under-replicated DNA due to its inability to rescue endogenous RS by firing dormant origins. Increased origin firing raises the possibility of TRCs and simultaneously may cause depletion of dNTPs, histones or RPA. Oncogene-induced ROS either increase origin firing or oxidize nucleotides that potentially may affect fork progression. Oncogenes also increase transcription activity that either directly or through R-loops enhance TRCs.

Automatic matches of the figure's words to Homo sapiens gene names (unchecked): BRCA2, BRCA1, PALB2, RAD50, WRN, BLM, RECQL4, CFSS
